AKT(PKB)-TOR signaling ( Insulin receptor signaling )

Organism: Homo sapiens
Source: INOH (Pathway Commons 12) IEV_0000112

Evidence (PubMed): 18651095, 17641274

Contains the pathways:
- AKT(PKB) activation signaling ( Insulin receptor signaling ) (followed by: ; )

Steps in order:

1. Activation
Equation: TOR → TOR_act
Location: cytosol
Where:
  TOR: family of Homo sapiens MTOR; Caenorhabditis elegans let-363; Drosophila melanogaster mTor
  TOR_act: family of Homo sapiens MTOR; Caenorhabditis elegans let-363; Drosophila melanogaster mTor
Evidence (PubMed): 18651095
Next: step 6, step 2

2. Phosphorylation
Equation: 4EBP-1 → 4EBP-1_p {phosphorylated}
Location: cytosol
Catalysed by: TOR_act
Where:
  4EBP-1: any of EIF4EBP1
  4EBP-1_p: any of EIF4EBP1
Evidence (PubMed): 18651095
Next: step 3

3. Dissociation
Equation: eIF4E:4EBP-1_p {form 1} → 4EBP-1_p {phosphorylated} + eIF4E
Location: cytosol
Where:
  eIF4E:4EBP-1_p {form 1} = complex of 4EBP-1_p {phosphorylated}, eIF4E
  eIF4E: family of Homo sapiens EIF4E; Drosophila melanogaster eIF4E1
Evidence (PubMed): 18651095, 11297505
Next: step 4

4. Binding
Equation: eIF4E + eIF4A:eIF4G → eIF4F
Location: cytosol
Where:
  eIF4A:eIF4G = complex of eIF4G, eIF4A
  eIF4G: family of Homo sapiens EIF4G3, EIF4G1; Drosophila melanogaster eIF4G1
  eIF4A: family of Homo sapiens EIF4A2, EIF4A1; Drosophila melanogaster eIF4A
  eIF4F = complex of eIF4E, eIF4A, eIF4G
Evidence (PubMed): 18651095, 11297505
Next: step 5

5. Binding
Equation: mRNA (IGS_0000040) + eIF4E → eIF4F:cap
Location: cytosol
Where:
  eIF4F:cap = complex of eIF4F, mRNA (IGS_0000040)
Evidence (PubMed): 18443631, 11297505

6. Phosphorylation
Equation: S6K1 → S6K1_p {phosphorylated}
Location: cytosol
Catalysed by: TOR_act
Where:
  S6K1: any of RPS6KB1
  S6K1_p: any of RPS6KB1
Evidence (PubMed): 18651095, 15240005
Next: step 7

7. Phosphorylation
Equation: S6RP → S6RP_p {phosphorylated}
Location: cytosol
Catalysed by: S6K1_p {phosphorylated}
Where:
  S6RP: any of RPS6
  S6RP_p: any of RPS6
Evidence (PubMed): 17041622

8. Dephosphorylation
Equation: PIP3 → PIP2
Location: plasma membrane (intrinsic to internal side of plasmamembrane)
Catalysed by: PTEN [cytosol]
Where:
  PIP3 = 1-phosphatidyl-1D-myo-inositol 3,4,5-trisphosphate
  PIP2 = 1-phosphatidyl-1D-myo-inositol 4,5-bisphosphate
  PTEN: family of Homo sapiens PTEN, O44405; Drosophila melanogaster Pten
Evidence (PubMed): 18651095, 15653324, 17373657, 18226095

9. Phosphorylation
Equation: TSC2 → TSC2_p {phosphorylated at 1132, phosphorylated at 1130, phosphorylated at 981, phosphorylated at 939, phosphorylated at 1462}
Location: cytosol
Catalysed by: Akt_p {phosphorylated at 308} [extrinsic component of cytoplasmic side of plasma membrane]
Where:
  TSC2: family of Homo sapiens TSC2; Drosophila melanogaster gig
  TSC2_p: family of Homo sapiens TSC2; Drosophila melanogaster gig
  Akt_p: family of Homo sapiens AKT1, AKT3, AKT2; Caenorhabditis elegans akt-1; Drosophila melanogaster Akt
Evidence (PubMed): 18651095

10. Gtpase reaction
Equation: TSC2 + GTP → Rheb:GDP
Location: cytosol
Catalysed by: Rheb
Where:
  Rheb:GDP = complex of Rheb, GDP
  Rheb: family of Homo sapiens RHEB; Drosophila melanogaster Rheb
Evidence (PubMed): 18651095
Next: step 11

11. Gdp-gtp exchange
Equation: Rheb:GDP → Rheb:GTP
Location: cytosol
Where:
  Rheb:GTP = complex of GTP, Rheb
Evidence (PubMed): 18651095
Next: step 10

Participating genes (sub-pathways included) (21): AKT1, AKT2, AKT3, EIF4A1, EIF4A2, EIF4E, EIF4EBP1, EIF4G1, EIF4G3, IGS_0000040, MTOR, O44405, PDPK1, PIK3CA, PIK3CB, PIK3CD, PTEN, RHEB, RPS6, RPS6KB1, TSC2
Caenorhabditis elegans genes: akt-1, let-363, pdk-1
Drosophila melanogaster genes: Akt, Pdk1, Pten, Rheb, eIF4A, eIF4E1, eIF4G1, gig, mTor